CETN3 (centrin, EF-hand protein, 3)
Signalling relations curated in SPIKE. Organism: Homo sapiens.

- Interacts with: LRIF1 (Y2H) [PMID 16169070]; SASS6 [PMID 15665853]; UNC119 (IP) [PMID 16169070]; RIF1 (Y2H) [PMID 17145710]; PDE6D (IP) [PMID 16169070]; ZWINT (Y2H) [PMID 17145710]